Publication: Clinical phenotypes in acute and chronic infarction explained through human ventricular electromechanical modelling and simulations | Xin Zhou, Zhinuo Jenny Wang, Julia Camps, Jakub Tomek, Alfonso Santiago, Adria Quintanas, Mariano Vazquez, Marmar Vaseghi, Blanca Rodriguez | eLife , 10/ 2024 , DOI: 10.7554/eLife.93002.2 | University of Oxford | Aims Sudden death after myocardial infarction (MI) is associated with electrophysiological heterogeneities and ionic remodelling, which are reflected as variable phenotypes. Low ejection fraction (EF) is used in risk stratification, but its mechanistic links with the post-MI pro-arrhythmic heterogeneities are unknown. We aim to provide a mechanistic explanation of clinical phenotypes in acute and chronic MI, from ionic remodeling to ECG and EF, using human electromechanical modelling and simulation to augment experimental and clinical investigations. Methods and Results A human ventricular electromechanical modelling and simulation framework is constructed and validated with rich experimental and clinical datasets. Abnormalities caused by scar and border zone ionic remodeling are introduced in varying degrees as reported in experimental data obtained in acute and chronic infarction. Simulations enabled reproducing and explaining clinical phenotypes post-MI, from ionic remodelling to ECGs and pressure-volume loops. In acute MI, T-wave inversion and Brugada phenocopy were explained by up to 57 ms of local APD prolongation and activation failure due to the inhibition of potassium, sodium and calcium channels in the border zone. In chronic MI, upright tall T-waves highlight large repolarisation dispersion caused by uneven potassium channel expression in border and remote zones, which promoted ectopic propagation at fast pacing. Post-MI ionic remodelling reduced EF by up to 10% through inhibition of calcium transient amplitude due to weaker calcium currents or SERCA activity, but the EF at resting heart rate was not sensitive to the extent of repolarisation heterogeneity and the risk of repolarisation abnormalities at fast pacing. Conclusions Multi-scale modelling and simulation coherently integrates experimental and clinical data at subcellular, tissue, and organ scales to unravel electromechanical disease mechanisms in MI. In acute post-MI, ionic remodelling and its effect on refractoriness and propagation failure in the BZ have a strong impact on phenotypic ECG variability, whereas in chronic post-MI, the repolarisation dispersion across the BZ is crucial. T-wave and QT abnormalities are better indicators of repolarisation heterogeneities than EF in post-MI.

Format: MATLAB (Octave)

Annotations: is (1 statement); isDescribedBy (1 statement); isDescribedBy (1 statement)

This describes go here. (BioModels BIOMD0000001101).